Relations of Homo sapiens SPATA31E1 in Comparative Toxicogenomics Database, through Pathway Commons

SPATA31E1 is affected by FR900359 [PMID 37730182]; Resveratrol [PMID 23557933]; S-(1,2-dichlorovinyl)-L-cysteine [PMID 35811015]; lipopolysaccharide [PMID 35811015]; propanal [PMID 26079696]; valproic acid [PMID 29154799].